Organism: Pseudomonas fluorescens (strain SBW25)

Member: Thymidylate synthase, gene thyA (PFLU_5815), UniProt C3K3Q8, EC 2.1.1.45
  dUMP + (6R)-5,10-methylene-5,6,7,8-tetrahydrofolate = 7,8-dihydrofolate + dTMP [RHEA:12104]
  Location: Cytoplasm
  Evidence for the pathway: by sequence model

Pathway: dTTP biosynthesis (pyrimidine metabolism) in Pseudomonas fluorescens (strain SBW25).
